MNXR164313: reaction in the MetaNetX namespace

Reaction: a [PmsG non-ribosomal peptide synthase] + L-threonyl-5'-AMP = AMP + O-[S-(L-threonyl)pantetheine-4'-phosphoryl]-L-serine residue
Mass and charge balanced.
Compounds:
- a [PmsG non-ribosomal peptide synthase] (MNXM1089808; metacycM:PmsG), C14H25N3O8PS*2, charge -1, SMILES [*]N[C@@H](COP(=O)([O-])OCC(C)(C)[C@@H](O)C(=O)NCCC(=O)NCCS)C([*])=O
- L-threonyl-5'-AMP (MNXM18960; chebi:64847), C14H20N6O9P, charge -1, SMILES C[C@@H](O)[C@H](N)C(=O)OP(=O)([O-])OC[C@H]1O[C@@H](N2C=NC3=C2N=CN=C3N)[C@H](O)[C@@H]1O
- AMP (MNXM728294; chebi:456215), C10H12N5O7P, charge -2, SMILES NC1=NC=NC2=C1N=CN2[C@@H]1O[C@H](COP(=O)([O-])[O-])[C@@H](O)[C@H]1O
- O-[S-(L-threonyl)pantetheine-4'-phosphoryl]-L-serine residue (MNXM743452; chebi:144927), C18H33N4O10PS*2, charge 0, SMILES [*]N[C@@H](COP(=O)([O-])OCC(C)(C)[C@@H](O)C(=O)NCCC(=O)NCCSC(=O)[C@@H]([NH3+])[C@@H](C)O)C([*])=O

The same reaction in each source database:
- MetaCyc RXN-19435: (L-threonyl)adenylate + a [PmsG non-ribosomal peptide synthase] => an L-threonyl-[PmsG non-ribosomal peptide synthase] + AMP + H+
